Post-Transcriptional Regulation of Cytokine Signaling by AU-Rich and GU-Rich Elements
Post-Transcriptional Regulation of Cytokine Signaling by AU-Rich and GU-Rich Elements. Irina Vlasova-St. Louis, et al. J Interferon Cytokine Res. 2014 Apr 1;34(4):233-241. PMC3976587, F7

The role of GREs and CELF1 in cytokine signaling. (A) Transcripts involved in tumor necrosis factor (TNF), transforming growth factor (TGF), or interleukin (IL)-1 receptor signaling. (B) Transcripts involved in interferon and IL receptor signaling. Transcripts shown exhibited changes in steady-state levels after T-cell receptor stimulation of primary human T cells. Transcripts in gray contain GREs. Transcripts with underlined text were identified as CELF1 target transcripts in human T cells by RNA immunoprecipitation (Beisang and others ). This network diagram was built using Ingenuity Pathway Assistant Software.

Automatic matches of the figure's words to Homo sapiens gene names (unchecked): TNF, TGFBR2, TNFSF13B, TGFBR1, TNFRSF1B, TRAF6, TRADD, TRAF5, MYD88, TOLLIP, CFLAR, TAB1, TANK, IRAK2, IRAK1, RIPK1, RIPK3, RIPK2, BCL2, TAB2, TIFA, CASP2, CDC42, STK4, CASP8, MAPK8, CITED2, SOCS3, RUNX1, RUNX3, SP1, CEBPB, TNFSF10, JUN, ELK1
